A biochemical reaction

[Equation]
L-Cysteine + 'Activated' tRNA <=> L-Serine + tRNA containing a thionucleotide

[Compounds]
L-Serine (C00065, C3H7NO3)
L-Cysteine (C00097, C3H7NO2S)
'Activated' tRNA (C02342)
tRNA containing a thionucleotide (C04161)

[Substrate-product pairs]
L-Serine / L-Cysteine (RC00256)

This reaction is L-cysteine:tRNA sulfurtransferase.
KEGG reaction R03923

[Enzymes]
tRNA uracil 4-sulfurtransferase (EC 2.8.1.4)

[Comment]
general reaction

[Cross-references]
RHEA: 24179
